Pathway figure: Pathway analysis of the differentially expressed proteins between the gastric cancer (T) and adjacent tissues (P)
Paper: Quantitative proteomics identified 3 oxidative phosphorylation genes with clinical prognostic significance in gastric cancer. Fei Su, et al. J Cell Mol Med. 2020 Sep;24(18):10842-10854. PMC7521272, F4
Candidate Homo sapiens genes, from OCR of the figure and alias matching: AN, MT-ND4, MT-ND6, NDN, SDHA, SDHB, SDHC, SDHD, MT-CYB, COX10, COX17, SI, NDUFA11, NDUFS6, UQCRH, UQCRFS1, NDUFA10, NDUFB7, NDUFA6, NDUFC2, UQCRC2, NDUFA3, UQCRQ, NDUFS3, NDUFB9, NDUFAB1, NDUFA12

Caption: The pathway analysis of the differentially expressed proteins between the gastric cancer (T) and adjacent tissues (P). A, The significantly enriched top 20 ranking KEGG pathway of the DEPs. B, The oxidative phosphorylation signalling pathway (P‐value = 6.2e−49) played a crucial role in pathogenesis of GC. The green indicates the down‐regulated protein expression in the gastric cancer group. C, PPI network analysis of DEPs involved in oxidative phosphorylation by STRING database. D, The hub network of oxidative phosphorylation
